A human disease entry

## Genes
* ASAH1 (N-acylsphingosine amidohydrolase 1)

## Pathways
* Sphingolipid metabolism (hsa00600)
* Lysosome (hsa04142)

## Networks
* Sphingolipid degradation (nt06014)

This disease is Farber lipogranulomatosis.
KEGG disease H00138
Also called: Farber disease
Category: Inherited metabolic disorder, Lysosomal disease

Farber lipogranulomatosis (FRBRL) is a rare autosomal recessive sphingolipid storage disorder due to the deficient activity of lysosomal acid ceramidase, leading to the accumulation of ceramide in cells and tissues.

## Parent group
* Defects in the degradation of sphingomyelin
* Sphingolipidosis
* Lysosomal storage disease

## Classification
* Human diseases in ICD-11 classification > 05 Endocrine, nutritional or metabolic diseases > Metabolic disorders > Inborn errors of metabolism > 5C56  Lysosomal diseases
* Pathway-based classification of diseases > Lipid/glycolipid metabolism > nt06014  Sphingolipid degradation

## Cross-references
* ICD-11: 5C56.0Y
* MeSH: D055577
* OMIM: 228000

## References
* Heese BA. Current strategies in the management of lysosomal storage diseases. Semin Pediatr Neurol 15:119-26 (2008) doi:10.1016/j.spen.2008.05.005
* Park JH and Schuchman EH. Acid ceramidase and human disease. Biochim Biophys Acta 1758:2133-8 (2006) doi:10.1016/j.bbamem.2006.08.019
* Wenger DA et al. Insights into the diagnosis and treatment of lysosomal storage diseases. Arch Neurol 60:322-8 (2003) doi:10.1001/archneur.60.3.322
* Bar J et al. Molecular analysis of acid ceramidase deficiency in patients with Farber disease. Hum Mutat 17:199-209 (2001) doi:10.1002/humu.5
